MUC20 (Homo sapiens): relations recorded in Comparative Toxicogenomics Database
Pathway Commons computed the links between genes from records about chemicals. Many just mean that two genes share a chemical or a treatment in the cited papers.

MUC20 has its expression controlled by TGFB1 [PMID 30165855].
MUC20 is affected by 17beta-estradiol [PMID 30165855]; Licochalcone B [PMID 33647349]; all-trans-retinoic acid [PMID 23830798]; aristolochic acid A [PMID 33212167]; atrazine [PMID 22378314]; azathioprine [PMID 22623647]; benzo[a]pyrene [PMID 27901495]; bisphenol A [PMID 22576693, 31715268, 32145629, 38074096]; cordycepin [PMID 34858524]; cyclosporin A [PMID 25562108]; entinostat [PMID 27188386]; folic acid [PMID 21867686]; methylmercury chloride [PMID 28001369]; nickel atom [PMID 25583101]; paracetamol [PMID 21420995]; urethane [PMID 28818685]; valproic acid [PMID 29154799].